TPP regulon
Klebsiella pneumoniae subsp. pneumoniae MGH 78578, RegPrecise 3

Biological process: Thiamine biosynthesis
Effector: Thiamine pyrophosphate
Regulator family: RF00059
Regulog: TPP - Enterobacteriales
Regulator type: RNA regulatory element
Size: 14 genes in 4 operons
Method: comparative genomics reconstruction; positions are relative to the first gene's start codon

Regulated operons:
Operon tenA-thiZ-thiX
  Element: GCGCTACCGAGGGGT... at -169 (score 67.8)
  tenA (KPN_01799): 4-amino-5-aminomethyl-2-methylpyrimidine hydrolase TenA
  thiZ (KPN_01800): Hydroxymethylpyrimidine ABC transporter, ATPase component
  thiX (KPN_01801): Hydroxymethylpyrimidine ABC transporter, transmembrane component
Operon thiC-thiE-thiF-thiS-thiG-thiH
  Element: TTTCATCTTGTCGGA... at -211 (score 74.3)
  thiC (KPN_04376): Phosphomethylpyrimidine synthase ThiC
  thiE (KPN_04375): Thiamin-phosphate pyrophosphorylase (EC 2.5.1.3)
  thiF (KPN_04374): Sulfur carrier protein adenylyltransferase ThiF
  thiS (KPN_04373): Sulfur carrier protein ThiS
  thiG (KPN_04372): Thiazole synthase
  thiH (KPN_04371): 2-iminoacetate synthase (EC 1.3.99.n2)
Operon thiM-thiD
  Element: CTATTTTGACTCGGG... at -133 (score 66.6)
  thiM (KPN_02551): Hydroxyethylthiazole kinase (EC 2.7.1.50)
  thiD (KPN_02550): Phosphomethylpyrimidine kinase (EC 2.7.4.7)
Operon thiB-thiP-thiQ
  Element: GCCGTTCTCAACGGG... at -253 (score 49.6)
  thiB (KPN_00067): Thiamin ABC transporter, substrate-binding component
  thiP (KPN_00066): Thiamin ABC transporter, transmembrane component
  thiQ (KPN_00065): Thiamin ABC transporter, ATPase component / Thiamine transport ATP-binding protein thiQ
